FAM24B (Homo sapiens): relations recorded in Comparative Toxicogenomics Database
Gene-to-gene relations here were derived automatically, often by joining two papers through a shared chemical. They need not mean that one gene acts on the other.

FAM24B has its expression controlled by NOG [PMID 27188386].
FAM24B is affected by CH-223191 [PMID 29704546]; N(alpha)-methyl-L-tryptophan [PMID 31054353]; aflatoxin B1 [PMID 27153756]; benzo[a]pyrene [PMID 27901495]; benzo[a]pyrene diol epoxide I [PMID 20018196]; cisplatin [PMID 27392435]; copper(II) sulfate [PMID 19549813]; crocidolite asbestos [PMID 18687144]; cyclosporin A [PMID 25562108]; dorsomorphin [PMID 27188386]; entinostat [PMID 26272509, 27188386]; silicon dioxide [PMID 25895662]; sodium arsenite [PMID 34032870]; temozolomide [PMID 31758290]; thapsigargin [PMID 22378314, 29453283]; tunicamycin [PMID 22378314, 29453283]; valproic acid [PMID 29154799].